Reaction: PMF [side 1] + citrate [side 1] + 2-oxoglutarate [side 2] = PMF [side 2] + citrate [side 2] + 2-oxoglutarate [side 1]
Mass and charge balanced. Transport between compartments.

The same reaction in each source database:
- BiGG: 2-Oxoglutarate [cytosol] + Citrate [mitochondrion] + H+ [mitochondrion] = Citrate [cytosol] + H+ [cytosol] + 2-Oxoglutarate [mitochondrion]
- VMH: h [cytosol] + 2-Oxoglutarate [mitochondrion] + Citrate [cytosol] => h [mitochondrion] + 2-Oxoglutarate [cytosol] + Citrate [mitochondrion]

Names: Mitochondrial Carrier (MC)
EC numbers: 2.A.29.7.2
Source identifiers: BiGG r2381, VMH r2381
MetaNetX MNXR106262
